Cyclic ADP-Ribose
Homo sapiens, Comparative Toxicogenomics Database, MeSH D036563

Effects on cell and tissue processes:
- [sodium arsenite affects carbohydrate metabolic process] which results in increased abundance of Cyclic ADP-Ribose, in Hep G2 Cells (PMID 38734222)
- [[Polystyrenes results in increased abundance of Microplastics] which affects metabolic process] which results in decreased abundance of Cyclic ADP-Ribose, in Liver, Epithelial Cells, Cell Line, Transformed (PMID 38065500)
